Multi-Target Effects of ß-Caryophyllene and Carnosic Acid at the Crossroads of Mitochondrial Dysfunction and Neurodegeneration: From Oxidative Stress to Microglia-Mediated Neuroinflammation
Multi-Target Effects of ß-Caryophyllene and Carnosic Acid at the Crossroads of Mitochondrial Dysfunction and Neurodegeneration: From Oxidative Stress to Microglia-Mediated Neuroinflammation. Roberto Iorio, et al. Antioxidants (Basel). 2022 Jun;11(6):1199. PMC9220155, F4

Current model of multi-target protective effects of β-caryophillene (BCP) at the intersection of mitochondrial dysfunction, neuroinflammation, and neurodegeneration. Upon stressful conditions, including oxidative injury, accumulation of altered/misfolded proteins, and inflammatory stimuli, mitochondria are impaired with the ensuing release of mtDAMPs such as ROS, Ca2+, oxidized mtDNA, cardiolipin, ATP, and TFAM. In surrounding neurons and glial cells, mtDAMPs bind to TLR9, the purinergic P2X7 receptor, RAGE, and TLR, promoting further mitochondrial damage and triggering pro-inflammatory, pro-apoptotic cascades that contribute to exacerbation of proinflammatory microglial activation, with the consequent degeneration of dopaminergic neurons. BCP provides neuroprotective effects, decreasing oxidative stress by upregulating antioxidant defence, reducing the expression of proinflammatory cytokines by inhibiting the NFκB pathway, and preserving mitochondrial function upregulating respiratory enzyme complex (I–IV) activities. Therefore, Keap1 degradation and Nrf2/HO-1/NQO1 signalling pathway activation, upregulation of the CB2R/PPARγ axis, and inhibition of the “JAK2-STAT3-BACE1” signalling pathway suppress TLR4, NO, PGE2, iNOS, and COX-2 expression, the secretion of pro-inflammatory cytokines, as well as Aβ oligomerization and deposition.

Automatic matches of the figure's words to Homo sapiens gene names (unchecked): KEAP1, NQO1, JAK2, STAT3, BACE1, CP, NLRP3, TLR9, CGAS, TFAM
